Organism: Mus musculus

Receptors in cell-cell communication lists:
1. Cd4 (T-cell surface glycoprotein CD4): listed by CellChatDB v2, LIANA mouse consensus; MHC-II signalling; cell-cell contact; KEGG: mmu04514
2. Lag3 (Lymphocyte activation gene 3 protein): listed by LIANA mouse consensus

Ligand: H2-Eb1
Protein name: H-2 class II histocompatibility antigen, E-B beta chain